A KEGG ortholog group

[Functional classification]
  KEGG Orthology (KO) > Brite Hierarchies > Protein families: genetic information processing > Membrane trafficking
  Membrane trafficking > Endoplasmic reticulum (ER) - Golgi transport > Others > ER membrane protein complex

This ortholog is membrane magnesium transporter 1.
KEGG ortholog K23566
Symbol: MMGT1, EMG5

[Genes in model organisms]
  Homo sapiens (human): MMGT1
  Mus musculus (house mouse): Mmgt2, Mmgt1
  Drosophila melanogaster (fruit fly): EMC5
  Caenorhabditis elegans (nematode): emc-5
  Saccharomyces cerevisiae (budding yeast): EMC5
  Arabidopsis thaliana (thale cress): AT5G03345
  Rattus norvegicus (rat): Mmgt1, Mmgt2
  Danio rerio (zebrafish): mmgt1
  Oryza sativa japonica (Japanese rice): 4352550

[Cross-references]
  TC: 3.A.27.1

[References]
  Goytain A and Quamme GA. Identification and characterization of a novel family of membrane magnesium transporters, MMgT1 and MMgT2. Am J Physiol Cell Physiol 294:C495-502 (2008) doi:10.1152/ajpcell.00238.2007
